iSynCJ816: Pyruvate metabolism
Organism: Synechocystis sp. PCC 6803
6 reactions and 5 genes.
The model file names no subsystems; reactions are grouped by the subsystem or pathway that their identifiers have in BiGG, VMH, KEGG or MetaCyc, so a group may be only a fragment of its pathway.

- Acetate + ATP C10H12N5O13P3 + CoA → Acetyl-CoA + AMP C10H12N5O7P + Diphosphate in the cytosol. Acetyl-CoA synthetase (EC 6.2.1.1), encoded by acs.
- Acetyl-CoA + Phosphate ⇌ Acetyl phosphate + CoA in the cytosol. Phosphotransacetylase (EC 2.3.1.8), encoded by SGL_RS07720.
- Acetate + ATP C10H12N5O13P3 ⇌ Acetyl phosphate + ADP C10H12N5O10P2 in the cytosol. Acetate kinase (EC 2.7.2.15, 2.7.2.1), encoded by SGL_RS05025.
- Acetaldehyde + H+ + NADH ⇌ Ethanol + NAD+ in the cytosol. Alcohol dehydrogenase  reverse rxn  acetaldehyde   ethanol (EC 1.1.1.71, 1.1.1.1), encoded by SGL_RS04900.
- D-Lactate + NAD+ ⇌ H+ + NADH + Pyruvate in the cytosol. D-lactate dehydrogenase (EC 1.1.1.28), encoded by SGL_RS17385.
- Reduced glutathione + D-Lactaldehyde + NAD+ ⇌ H+ + (R)-S-Lactoylglutathione + NADH in the cytosol. D-Lactaldehyde NAD+ oxidoreductase (glutathione-formylating), encoded by SGL_RS04900.